# probable aminotransferase (PA5523)

Organism: Pseudomonas aeruginosa PAO1
Location: Cytoplasmic
Specific function: catalytic activity, pyridoxal phosphate binding, transaminase activity